Target: OMD
Organism: Homo sapiens
Identifier: Q99983
Protein name: Osteomodulin

Regulation collected from pathway and interaction resources:
- Signalling regulators without a cited paper, each activates OMD: TGFB1 [Wang]
- AR (Androgen receptor) regulates transcription of OMD [HTRIdb; PMID 20610535]

Intercellular roles and location: ecm, extracellular, intracellular, ligand, secreted